MNXR179201: Dipeptide transport via ABC system (gly-gln) (periplasm)

Reaction: H(+) (MNXM1) [side 1] + ADP (MNXM40333) [side 1] + gly-L-gln (MNXM525979) [side 1] + phosphate (MNXM9) [side 1] = ATP (MNXM3) [side 1] + gly-L-gln (MNXM525979) [side 2] + H2O (WATER) [side 1]
Mass and charge balanced. Transport between compartments.
Compounds:
- H(+) (MNXM1; mnx:PROTON), H, charge 1, SMILES [H+]
- ADP (MNXM40333; chebi:456216), C10H12N5O10P2, charge -3, SMILES NC1=NC=NC2=C1N=CN2[C@@H]1O[C@H](COP(=O)([O-])OP(=O)([O-])[O-])[C@@H](O)[C@H]1O
- gly-L-gln (MNXM525979; seedM:cpd29691)
- phosphate (MNXM9; chebi:43474), HO4P, charge -2, SMILES [H]OP(=O)([O-])[O-]
- ATP (MNXM3; chebi:30616), C10H12N5O13P3, charge -4, SMILES NC1=NC=NC2=C1N=CN2[C@@H]1O[C@H](COP(=O)([O-])OP(=O)([O-])OP(=O)([O-])[O-])[C@@H](O)[C@H]1O
- H2O (WATER; mnx:WATER), H2O, charge 0, SMILES [H]O[H]

The same reaction in each source database:
- ModelSEED rxn30278 (Dipeptide transport via ABC system (gly-gln) (periplasm); DIPEPGQabctpp; Dipeptide transport via ABC system (gly-gln)): H2O [inside] + ATP [inside] + gly-L-gln [outside] = ADP [inside] + Phosphate [inside] + H+ [inside] + gly-L-gln [inside]
